# aristolochene synthase
EC 4.2.3.9
Class: Lyases > Carbon-oxygen lyases > Acting on phosphates
Systematic name: (2E,6E)-farnesyl-diphosphate diphosphate-lyase (cyclizing, aristolochene-forming)
Also called: sesquiterpene cyclase; trans,trans-farnesyl diphosphate aristolochene-lyase; trans,trans-farnesyl-diphosphate diphosphate-lyase (cyclizing, aristolochene-forming)

[Reaction]
- (2E,6E)-farnesyl diphosphate = aristolochene + diphosphate

[Reactions in KEGG]
- trans,trans-Farnesyl diphosphate <=> Aristolochene + Diphosphate (R02307)

[Substrates]
- (2E,6E)-farnesyl diphosphate

[Products]
- aristolochene; diphosphate

[Pathways]
- Sesquiterpenoid and triterpenoid biosynthesis (map00909)
- Metabolic pathways (map01100)
- Biosynthesis of secondary metabolites (map01110)

[Comment]
- The initial internal cyclization produces the monocyclic intermediate germacrene A; further cyclization and methyl transfer converts the intermediate into aristolochene. While in some species germacrene A remains as an enzyme-bound intermediate, it has been shown to be a minor product of the reaction in Penicillium roqueforti [5] (see also EC 4.2.3.23, germacrene-A synthase). The enzyme from Penicillium roqueforti requires Mg2+. Mn2+ can partially substitute, at low concentrations. Aristolochene is the likely parent compound for a number of sesquiterpenes produced by filamentous fungi.

[Orthologs]
- aristolochene synthase (ARI1, K14180)

[History]
- EC 4.2.3.9 created 1992 as EC 2.5.1.40, transferred 1999 to EC 4.1.99.7, transferred 2000 to EC 4.2.3.9, modified 2006

[References]
- Cane DE et al. Aristolochene biosynthesis. Stereochemistry of the deprotonation steps in the enzymatic cyclization of farnesyl pyrophosphate. J Am Chem Soc 112:3209-3210 (1990)
- Cane DE et al. Aristolochene biosynthesis and enzymatic cyclization of farnesyl pyrophosphate. J Am Chem Soc 111:8914-8916 (1989)
- Hohn TM and Plattner RD. Purification and characterization of the sesquiterpene cyclase aristolochene synthase from Penicillium roqueforti. Arch Biochem Biophys 272:137-43 (1989) PMID:2544140
- Proctor RH and Hohn TM. Aristolochene synthase. Isolation, characterization, and bacterial expression of a sesquiterpenoid biosynthetic gene (Ari1) from Penicillium roqueforti. J Biol Chem 268:4543-8 (1993) PMID:8440737
- Calvert MJ et al. Germacrene A is a product of the aristolochene synthase-mediated conversion of farnesylpyrophosphate to aristolochene. J Am Chem Soc 124:11636-41 (2002) PMID:12296728
